Lysosome (SBML model, repository biomodels-net/path2models)

Organism: Homo sapiens
Annotated as: KEGG hsa04142, GO:0005764

Model of “Lysosome” in “Homo sapiens (human)”
Lysosomes are membrane-delimited organelles in animal cells serving as the cell's main digestive compartment to which all sorts of macromolecules are delivered for degradation. They contain more than 40 hydrolases in an acidic environment (pH of about 5). After synthesis in the ER, lysosomal enzymes are decorated with mannose-6-phosphate residues, which are recognized by mannose-6-phosphate receptors in the trans-Golgi network. They are packaged into clathrin-coated vesicles and are transported to late endosomes. Substances for digestion are acquired by the lysosomes via a series of processes including endocytosis, phagocytosis, and autophagy.
Original Entry
KGML comment: “Creation date: Dec 27, 2011 17:56:19 +0900 (GMT+09:00)”
KGML version was: 0.71

Compartments: Lysosome (size 1)

Species
- Regulation of autophagy: symbol qual_Regulation_of_autophagy; KEGG hsa04140; GO:0006914. Original Kegg Entry Regulation of autophagy - Homo sapiens (human)
- ATP6V0C: symbol qual_ATP6V0C; KEGG hsa:10312; KEGG hsa:23545; KEGG hsa:245972; KEGG hsa:50617; KEGG hsa:51606; KEGG hsa:527; KEGG hsa:533; KEGG hsa:535. Original Kegg Entry Description for “TCIRG1, ATP6N1C, ATP6V0A3, Atp6i, OC-116kDa, OC116, OPTB1, Stv1, TIRC7, Vph1, a3”: T-cell, immune regulator 1, ATPase, H+ transporting, lysosomal V0 subunit A3 (EC:3.6.3.6) Description for “ATP6V0A2, A2, ARCL, ATP6A2, ATP6N1D, J6B7, RTF, STV1, TJ6, TJ6M, TJ6S, VPH1, WSS”: ATPase, H+ transporting, lysosomal V0 subunit a2 (EC:3.6.3.6) Description for “ATP6V0D2, ATP6D2, FLJ38708, VMA6”: ATPase, H+ transporting, lysosomal 38kDa, V0 subunit d2 (EC:3.6.3.14) Description for “ATP6V0A4, A4, ATP6N1B, ATP6N2, MGC130016, MGC130017, RDRTA2, RTA1C, RTADR, STV1, VPH1, VP
- ATP: symbol qual_ATP; KEGG C00002; CHEBI:15422. Original Kegg Entry Adenosine 5'-triphosphate All given names: ATP Adenosine 5'-triphosphate Formula: C10H16N5O13P3
- ADP: symbol qual_ADP; KEGG C00008; CHEBI:16761. Original Kegg Entry Adenosine 5'-diphosphate All given names: ADP Adenosine 5'-diphosphate Formula: C10H15N5O10P2
- CTS: symbol qual_CTS; KEGG hsa:1075; KEGG hsa:1508; KEGG hsa:1509; KEGG hsa:1510; KEGG hsa:1511; KEGG hsa:1512; KEGG hsa:1513; KEGG hsa:1514. Original Kegg Entry Description for “CTSC, CPPI, DPP-I, DPP1, DPPI, HMS, JP, JPD, PALS, PLS”: cathepsin C Description for “CTSB, APPS, CPSB”: cathepsin B (EC:3.4.22.1) Description for “CTSD, CLN10, CPSD, MGC2311”: cathepsin D (EC:3.4.23.5) Description for “CTSE, CATE”: cathepsin E (EC:3.4.23.34) Description for “CTSG, CATG, CG, MGC23078”: cathepsin G (EC:3.4.21.20) Description for “CTSH, ACC-4, ACC-5, CPSB, DKFZp686B24257, MGC1519, minichain”: cathepsin H Description for “CTSK, CTS02, CTSO, CTSO1, CTSO2, MGC23107, PKND, PYCD”: cathepsin K (EC:3.4.22.38) Description for “CTSL1, CATL, CTSL, FLJ3
- NAPSA: symbol qual_NAPSA; KEGG hsa:9476; GeneID 9476; OMIM:605631; Ensembl ENSG00000131400; UniProt O96009 NAPSA; hgnc HGNC:13395; EC 3.4.23.-. Original Kegg Entry Description for “NAPSA, KAP, Kdap, NAP1, NAPA, SNAPA”: napsin A aspartic peptidase
- LGMN: symbol qual_LGMN; KEGG hsa:5641; GeneID 5641; OMIM:602620; Ensembl ENSG00000100600; UniProt Q99538 LGMN; UniProt Q53XC6; UniProt Q96CY7; hgnc HGNC:9472. Original Kegg Entry Description for “LGMN, AEP, LGMN1, PRSC1”: legumain (EC:3.4.22.34)
- TPP1: symbol qual_TPP1; KEGG hsa:1200; GeneID 1200; OMIM:607998; Ensembl ENSG00000166340; UniProt O14773 TPP1; hgnc HGNC:2073; EC 3.4.14.9. Original Kegg Entry Description for “TPP1, CLN2, LPIC, MGC21297, TPP-1”: tripeptidyl peptidase I (EC:3.4.14.9)
- GLA: symbol qual_GLA; KEGG hsa:2717; GeneID 2717; OMIM:300644; Ensembl ENSG00000102393; UniProt P06280 GLA; UniProt Q53Y83; hgnc HGNC:4296; EC 3.2.1.22. Original Kegg Entry Description for “GLA, GALA”: galactosidase, alpha (EC:3.2.1.22)
- GLB1: symbol qual_GLB1; KEGG hsa:2720; GeneID 2720; OMIM:611458; Ensembl ENSG00000170266; UniProt P16278 GLB1; hgnc HGNC:4298; EC 3.2.1.23. Original Kegg Entry Description for “GLB1, EBP, ELNR1, MPS4B”: galactosidase, beta 1
- GAA: symbol qual_GAA; KEGG hsa:2548; GeneID 2548; OMIM:606800; Ensembl ENSG00000171298; UniProt P10253 GAA; hgnc HGNC:4065; EC 3.2.1.20. Original Kegg Entry Description for “GAA, LYAG”: glucosidase, alpha; acid (EC:3.2.1.20)
- GBA: symbol qual_GBA; KEGG hsa:2629; GeneID 2629; OMIM:606463; Ensembl ENSG00000177628; UniProt P04062 GBA1; UniProt B7Z6S9; UniProt B7Z6S1 GBA1; UniProt B7Z5G2 GBA1. Original Kegg Entry Description for “GBA, GBA1, GCB, GLUC”: glucosidase, beta, acid
- HEX: symbol qual_HEX; KEGG hsa:3073; KEGG hsa:3074; GeneID 3073; GeneID 3074; OMIM:606869; OMIM:606873; Ensembl ENSG00000213614; Ensembl ENSG00000049860. Original Kegg Entry Description for “HEXA, MGC99608, TSD”: hexosaminidase A (alpha polypeptide) (EC:3.2.1.52) Description for “HEXB, ENC-1AS”: hexosaminidase B (beta polypeptide) (EC:3.2.1.52)
- MANBA: symbol qual_MANBA; KEGG hsa:4126; GeneID 4126; OMIM:609489; Ensembl ENSG00000109323; UniProt O00462 MANBA; hgnc HGNC:6831; EC 3.2.1.25. Original Kegg Entry Description for “MANBA, MANB1”: mannosidase, beta A, lysosomal (EC:3.2.1.25)
- MAN2B1: symbol qual_MAN2B1; KEGG hsa:4125; GeneID 4125; OMIM:609458; Ensembl ENSG00000104774; UniProt O00754 MAN2B1; UniProt A8K6A7; hgnc HGNC:6826; EC 3.2.1.24. Original Kegg Entry Description for “MAN2B1, LAMAN, MANB”: mannosidase, alpha, class 2B, member 1 (EC:3.2.1.24)
- NAGA: symbol qual_NAGA; KEGG hsa:4668; GeneID 4668; OMIM:104170; Ensembl ENSG00000198951; UniProt P17050 NAGA; hgnc HGNC:7631; EC 3.2.1.49. Original Kegg Entry Description for “NAGA, D22S674, GALB”: N-acetylgalactosaminidase, alpha- (EC:3.2.1.49)
- GUSB: symbol qual_GUSB; KEGG hsa:2990; GeneID 2990; OMIM:611499; Ensembl ENSG00000169919; UniProt P08236 GUSB; hgnc HGNC:4696; EC 3.2.1.31. Original Kegg Entry Description for “GUSB, BG, FLJ39445, MPS7”: glucuronidase, beta (EC:3.2.1.31)
- NEU1: symbol qual_NEU1; KEGG hsa:4758; GeneID 4758; OMIM:608272; Ensembl ENSG00000204386; UniProt Q99519 NEU1; UniProt Q5JQI0; hgnc HGNC:7758; EC 3.2.1.18. Original Kegg Entry Description for “NEU1, FLJ93471, NANH, NEU, SIAL1”: sialidase 1 (lysosomal sialidase) (EC:3.2.1.18)
- GALC: symbol qual_GALC; KEGG hsa:2581; GeneID 2581; OMIM:606890; Ensembl ENSG00000054983; UniProt P54803 GALC; UniProt E7EPA4; hgnc HGNC:4115; EC 3.2.1.46. Original Kegg Entry Description for “GALC”: galactosylceramidase
- NAGLU: symbol qual_NAGLU; KEGG hsa:4669; GeneID 4669; OMIM:609701; Ensembl ENSG00000108784; UniProt P54802 NAGLU; hgnc HGNC:7632; EC 3.2.1.50. Original Kegg Entry Description for “NAGLU, MPS-IIIB, MPS3B, NAG, UFHSD”: N-acetylglucosaminidase, alpha (EC:3.2.1.50)
- IDUA: symbol qual_IDUA; KEGG hsa:3425; GeneID 3425; OMIM:252800; Ensembl ENSG00000127415; UniProt P35475 IDUA; hgnc HGNC:5391; EC 3.2.1.76. Original Kegg Entry Description for “IDUA, IDA, MPS1”: iduronidase, alpha-L-
- FUCA1: symbol qual_FUCA1; KEGG hsa:2517; GeneID 2517; OMIM:612280; Ensembl ENSG00000179163; UniProt P04066 FUCA1; hgnc HGNC:4006; EC 3.2.1.51. Original Kegg Entry Description for “FUCA1, FUCA”: fucosidase, alpha-L- 1, tissue
- ARS: symbol qual_ARS; KEGG hsa:22901; KEGG hsa:410; KEGG hsa:411; GeneID 22901; GeneID 410; GeneID 411; OMIM:610008; OMIM:607574. Original Kegg Entry Description for “ARSG, KIAA1001”: arylsulfatase G Description for “ARSA, MLD”: arylsulfatase A Description for “ARSB, ASB, G4S, MPS6”: arylsulfatase B (EC:3.1.6.12)
- GNS: symbol qual_GNS; KEGG hsa:2799; GeneID 2799; OMIM:607664; Ensembl ENSG00000135677; UniProt P15586 GNS; UniProt Q7Z3X3; hgnc HGNC:4422; EC 3.1.6.14. Original Kegg Entry Description for “GNS, G6S, MGC21274”: glucosamine (N-acetyl)-6-sulfatase (EC:3.1.6.14)
- IDS: symbol qual_IDS; KEGG hsa:3423; GeneID 3423; OMIM:300823; Ensembl ENSG00000010404; UniProt P22304 IDS; UniProt B4DGD7; hgnc HGNC:5389; EC 3.1.6.13. Original Kegg Entry Description for “IDS, MPS2, SIDS”: iduronate 2-sulfatase (EC:3.1.6.13)
- SGSH: symbol qual_SGSH; KEGG hsa:6448; GeneID 6448; OMIM:605270; Ensembl ENSG00000181523; UniProt P51688 SGSH; hgnc HGNC:10818; EC 3.10.1.1. Original Kegg Entry Description for “SGSH, HSS, MPS3A, SFMD”: N-sulfoglucosamine sulfohydrolase (EC:3.10.1.1)
- GALNS: symbol qual_GALNS; KEGG hsa:2588; GeneID 2588; OMIM:612222; Ensembl ENSG00000141012; UniProt P34059 GALNS; UniProt Q96I49; hgnc HGNC:4122; EC 3.1.6.4. Original Kegg Entry Description for “GALNS, FLJ17434, FLJ42844, FLJ98217, GALNAC6S, GAS, MPS4A”: galactosamine (N-acetyl)-6-sulfate sulfatase (EC:3.1.6.4)
- LIPA: symbol qual_LIPA; KEGG hsa:3988; GeneID 3988; OMIM:613497; Ensembl ENSG00000107798; UniProt P38571 LIPA; hgnc HGNC:6617; EC 3.1.1.13. Original Kegg Entry Description for “LIPA, CESD, LAL”: lipase A, lysosomal acid, cholesterol esterase (EC:3.1.1.13)
- PLA2G15: symbol qual_PLA2G15; KEGG hsa:23659; GeneID 23659; OMIM:609362; Ensembl ENSG00000103066; UniProt Q8NCC3 PLA2G15; hgnc HGNC:17163; EC 3.1.1.5. Original Kegg Entry Description for “PLA2G15, ACS, DKFZp564A0122, GXVPLA2, LLPL, LPLA2, LYPLA3”: phospholipase A2, group XV (EC:3.1.1.5)
- DNASE2: symbol qual_DNASE2; KEGG hsa:1777; KEGG hsa:58511; GeneID 1777; GeneID 58511; OMIM:126350; OMIM:608057; Ensembl ENSG00000105612; Ensembl ENSG00000137976. Original Kegg Entry Description for “DNASE2, DNASE2A, DNL, DNL2”: deoxyribonuclease II, lysosomal (EC:3.1.22.1) Description for “DNASE2B, DLAD”: deoxyribonuclease II beta (EC:3.1.22.1)
- ACP2: symbol qual_ACP2; KEGG hsa:53; GeneID 53; OMIM:171650; Ensembl ENSG00000134575; UniProt P11117 ACP2; UniProt E9PCI1 ACP2; hgnc HGNC:123; EC 3.1.3.2. Original Kegg Entry Description for “ACP2”: acid phosphatase 2, lysosomal (EC:3.1.3.2)
- SMPD1: symbol qual_SMPD1; KEGG hsa:6609; GeneID 6609; OMIM:607608; Ensembl ENSG00000166311; UniProt P17405 SMPD1; UniProt Q59EN6; UniProt E9PKS3 SMPD1; hgnc HGNC:11120. Original Kegg Entry Description for “SMPD1, ASM, ASMASE, NPD”: sphingomyelin phosphodiesterase 1, acid lysosomal (EC:3.1.4.12)
- ASAH1: symbol qual_ASAH1; KEGG hsa:427; GeneID 427; OMIM:613468; Ensembl ENSG00000104763; UniProt Q13510 ASAH1; UniProt A8K0B6; UniProt E9PDS0 ASAH1; UniProt Q53H01. Original Kegg Entry Description for “ASAH1, AC, ACDase, ASAH, FLJ21558, FLJ22079, PHP, PHP32”: N-acylsphingosine amidohydrolase (acid ceramidase) 1
- AGA: symbol qual_AGA; KEGG hsa:175; GeneID 175; OMIM:613228; Ensembl ENSG00000038002; UniProt P20933 AGA; hgnc HGNC:318; EC 3.5.1.26. Original Kegg Entry Description for “AGA, AGU, ASRG, GA”: aspartylglucosaminidase (EC:3.5.1.26)
- Endocytosis: symbol qual_Endocytosis; KEGG hsa04144; GO:0006897. Original Kegg Entry Endocytosis - Homo sapiens (human)
- Glycosaminoglycan degradation: symbol qual_Glycosaminoglycan_degradation; KEGG hsa00531. Original Kegg Entry Glycosaminoglycan degradation - Homo sapiens (human)
- GNPT: symbol qual_GNPT; KEGG hsa:79158; KEGG hsa:84572; GeneID 79158; GeneID 84572; OMIM:607840; OMIM:607838; Ensembl ENSG00000111670; Ensembl ENSG00000090581. Original Kegg Entry Description for “GNPTAB, DKFZp762B226, GNPTA, ICD, KIAA1208, MGC4170”: N-acetylglucosamine-1-phosphate transferase, alpha and beta subunits Description for “GNPTG, C16orf27, GNPTAG, LP2537, RJD9”: N-acetylglucosamine-1-phosphate transferase, gamma subunit
- GM2A: symbol qual_GM2A; KEGG hsa:2760; GeneID 2760; OMIM:613109; Ensembl ENSG00000196743; UniProt P17900 GM2A; hgnc HGNC:4367. Original Kegg Entry Description for “GM2A, GM2-AP, SAP-3”: GM2 ganglioside activator
- PSAP: symbol qual_PSAP; KEGG hsa:5660; KEGG hsa:768239; GeneID 5660; GeneID 768239; OMIM:176801; Ensembl ENSG00000197746; Ensembl ENSG00000178597; UniProt P07602 PSAP. Original Kegg Entry Description for “PSAP, FLJ00245, GLBA, MGC110993, SAP1”: prosaposin Description for “PSAPL1, FLJ40379”: prosaposin-like 1 (gene/pseudogene)
- PPT: symbol qual_PPT; KEGG hsa:5538; KEGG hsa:9374; GeneID 5538; GeneID 9374; OMIM:600722; OMIM:603298; Ensembl ENSG00000131238; Ensembl ENSG00000221988. Original Kegg Entry Description for “PPT1, CLN1, INCL, PPT”: palmitoyl-protein thioesterase 1 (EC:3.1.2.22) Description for “PPT2, C6orf8, DKFZp564P1516, G14, PPT-2”: palmitoyl-protein thioesterase 2 (EC:3.1.2.22)
- LAMP1: symbol qual_LAMP1; KEGG hsa:27074; KEGG hsa:3916; KEGG hsa:3920; KEGG hsa:968; GeneID 27074; GeneID 3916; GeneID 3920; GeneID 968. Original Kegg Entry Description for “LAMP3, CD208, DC_LAMP, DC-LAMP, DCLAMP, LAMP, LAMP-3, TSC403”: lysosomal-associated membrane protein 3 Description for “LAMP1, CD107a, LAMPA, LGP120”: lysosomal-associated membrane protein 1 Description for “LAMP2, CD107b, LAMP-2, LAMPB, LGP110”: lysosomal-associated membrane protein 2 Description for “CD68, DKFZp686M18236, GP110, SCARD1”: CD68 molecule
- SCARB2: symbol qual_SCARB2; KEGG hsa:950; KEGG hsa:967; GeneID 950; GeneID 967; OMIM:602257; OMIM:155740; Ensembl ENSG00000138760; Ensembl ENSG00000135404. Original Kegg Entry Description for “SCARB2, AMRF, CD36L2, EPM4, HLGP85, LGP85, LIMP-2, LIMPII, SR-BII”: scavenger receptor class B, member 2 Description for “CD63, LAMP-3, ME491, MLA1, OMA81H, TSPAN30”: CD63 molecule
- CTNS: symbol qual_CTNS; KEGG hsa:1497; GeneID 1497; OMIM:606272; Ensembl ENSG00000040531; UniProt O60931 CTNS; hgnc HGNC:2518. Original Kegg Entry Description for “CTNS, CTNS-LSB, PQLC4”: cystinosin, lysosomal cystine transporter
- SLC17A5: symbol qual_SLC17A5; KEGG hsa:26503; GeneID 26503; OMIM:604322; Ensembl ENSG00000119899; UniProt Q9NRA2 SLC17A5; hgnc HGNC:10933. Original Kegg Entry Description for “SLC17A5, AST, FLJ22227, FLJ23268, ISSD, NSD, SD, SIALIN, SIASD, SLD”: solute carrier family 17 (anion/sugar transporter), member 5
- LAPTM: symbol qual_LAPTM; KEGG hsa:55353; KEGG hsa:7805; KEGG hsa:9741; GeneID 55353; GeneID 7805; GeneID 9741; OMIM:613296; OMIM:601476. Original Kegg Entry Description for “LAPTM4B, LAPTM4beta, LC27”: lysosomal protein transmembrane 4 beta Description for “LAPTM5, CLAST6, FLJ61683, FLJ97251, MGC125860, MGC125861”: lysosomal protein transmembrane 5 Description for “LAPTM4A, HUMORF13, KIAA0108, LAPTM4, MBNT, Mtrp”: lysosomal protein transmembrane 4 alpha
- ABCB9: symbol qual_ABCB9; KEGG hsa:23457; GeneID 23457; OMIM:605453; Ensembl ENSG00000150967; UniProt Q9NP78 ABCB9; UniProt B4E2J0 ABCB9; hgnc HGNC:50. Original Kegg Entry Description for “ABCB9, EST122234, KIAA1520, TAPL”: ATP-binding cassette, sub-family B (MDR/TAP), member 9
- ABCA2: symbol qual_ABCA2; KEGG hsa:20; GeneID 20; OMIM:600047; Ensembl ENSG00000107331; UniProt Q9BZC7 ABCA2; hgnc HGNC:32. Original Kegg Entry Description for “ABCA2, ABC2, MGC129761”: ATP-binding cassette, sub-family A (ABC1), member 2
- SLC11A: symbol qual_SLC11A; KEGG hsa:4891; KEGG hsa:6556; GeneID 4891; GeneID 6556; OMIM:600523; OMIM:600266; Ensembl ENSG00000110911; Ensembl ENSG00000018280. Original Kegg Entry Description for “SLC11A2, DCT1, DMT1, FLJ37416, NRAMP2”: solute carrier family 11 (proton-coupled divalent metal ion transporters), member 2 Description for “SLC11A1, LSH, NRAMP, NRAMP1”: solute carrier family 11 (proton-coupled divalent metal ion transporters), member 1
- NPC: symbol qual_NPC; KEGG hsa:10577; KEGG hsa:4864; GeneID 10577; GeneID 4864; OMIM:601015; OMIM:607623; Ensembl ENSG00000119655; Ensembl ENSG00000141458. Original Kegg Entry Description for “NPC2, EDDM1, HE1, MGC1333”: Niemann-Pick disease, type C2 Description for “NPC1, FLJ98532, NPC”: Niemann-Pick disease, type C1
- CLN3: symbol qual_CLN3; KEGG hsa:1201; GeneID 1201; OMIM:607042; Ensembl ENSG00000188603; UniProt Q13286 CLN3; UniProt Q549S9 CLN3; hgnc HGNC:2074. Original Kegg Entry Description for “CLN3, BTS, JNCL, MGC102840”: ceroid-lipofuscinosis, neuronal 3
- CLN5: symbol qual_CLN5; KEGG hsa:1203; GeneID 1203; OMIM:608102; Ensembl ENSG00000102805; UniProt O75503 CLN5; hgnc HGNC:2076. Original Kegg Entry Description for “CLN5, FLJ90628, NCL”: ceroid-lipofuscinosis, neuronal 5
- CD164: symbol qual_CD164; KEGG hsa:8763; GeneID 8763; OMIM:603356; Ensembl ENSG00000135535; UniProt Q04900 CD164; hgnc HGNC:1632. Original Kegg Entry Description for “CD164, MGC-24, MUC-24, endolyn”: CD164 molecule, sialomucin
- ENTPD4: symbol qual_ENTPD4; KEGG hsa:9583; GeneID 9583; OMIM:607577; Ensembl ENSG00000197217; UniProt Q9Y227 ENTPD4; hgnc HGNC:14573; EC 3.6.1.6. Original Kegg Entry Description for “ENTPD4, KIAA0392, LALP70, LAP70, LYSAL1, NTPDase-4, UDPase”: ectonucleoside triphosphate diphosphohydrolase 4 (EC:3.6.1.6)
- SORT1: symbol qual_SORT1; KEGG hsa:6272; GeneID 6272; OMIM:602458; Ensembl ENSG00000134243; UniProt Q99523 SORT1; UniProt B4DWI3 SORT1; hgnc HGNC:11186. Original Kegg Entry Description for “SORT1, Gp95, LDLCQ6, NT3”: sortilin 1
- MFSD8: symbol qual_MFSD8; KEGG hsa:256471; GeneID 256471; OMIM:611124; Ensembl ENSG00000164073; UniProt Q8NHS3 MFSD8; hgnc HGNC:28486. Original Kegg Entry Description for “MFSD8, CLN7, MGC33302”: major facilitator superfamily domain containing 8
- HGSNAT: symbol qual_HGSNAT; KEGG hsa:138050; GeneID 138050; OMIM:610453; Ensembl ENSG00000165102; UniProt Q68CP4 HGSNAT; UniProt Q8IVU6; hgnc HGNC:26527; EC 2.3.1.78. Original Kegg Entry Description for “HGSNAT, DKFZp686G24175, FLJ22242, FLJ32731, HGNAT, MPS3C, TMEM76”: heparan-alpha-glucosaminide N-acetyltransferase (EC:2.3.1.78)
- Mannose: symbol qual_Mannose; KEGG C00159; CHEBI:4208. Original Kegg Entry Carubinose All given names: D-Mannose Mannose Seminose Carubinose Formula: C6H12O6
- CLT: symbol qual_CLT; KEGG hsa:1211; KEGG hsa:1212; KEGG hsa:1213; KEGG hsa:8218; GeneID 1211; GeneID 1212; GeneID 1213; GeneID 8218. Original Kegg Entry Description for “CLTA, LCA”: clathrin, light chain A Description for “CLTB, LCB”: clathrin, light chain B Description for “CLTC, CHC, CHC17, CLH-17, CLTCL2, Hc, KIAA0034”: clathrin, heavy chain (Hc) Description for “CLTCL1, CHC22, CLH22, CLTCL, CLTD, FLJ36032”: clathrin, heavy chain-like 1
- IGF2R: symbol qual_IGF2R; KEGG hsa:3482; KEGG hsa:4074; GeneID 3482; GeneID 4074; OMIM:147280; OMIM:154540; Ensembl ENSG00000197081; Ensembl ENSG00000003056. Original Kegg Entry Description for “IGF2R, CD222, CIMPR, M6P-R, MPR1, MPRI”: insulin-like growth factor 2 receptor Description for “M6PR, CD-MPR, FLJ32994, MPR_46, MPR-46, MPR46, SMPR”: mannose-6-phosphate receptor (cation dependent)
- NAGPA: symbol qual_NAGPA; KEGG hsa:51172; GeneID 51172; OMIM:607985; Ensembl ENSG00000103174; UniProt Q9UK23 NAGPA; hgnc HGNC:17378; EC 3.1.4.45. Original Kegg Entry Description for “NAGPA, APAA, UCE”: N-acetylglucosamine-1-phosphodiester alpha-N-acetylglucosaminidase (EC:3.1.4.45)
- AP1: symbol qual_AP1; KEGG hsa:10053; KEGG hsa:1174; KEGG hsa:130340; KEGG hsa:162; KEGG hsa:164; KEGG hsa:8905; KEGG hsa:8907; GeneID 10053. Original Kegg Entry Description for “AP1M2, AP1-mu2, HSMU1B, MU-1B, MU1B, mu2”: adaptor-related protein complex 1, mu 2 subunit Description for “AP1S1, AP19, CLAPS1, FLJ92436, SIGMA1A, WUGSC:H_DJ0747G18.2”: adaptor-related protein complex 1, sigma 1 subunit Description for “AP1S3”: adaptor-related protein complex 1, sigma 3 subunit Description for “AP1B1, ADTB1, AP105A, BAM22, CLAPB2”: adaptor-related protein complex 1, beta 1 subunit Description for “AP1G1, ADTG, CLAPG1, MGC18255”: adaptor-related protein complex 1, gamma 1 subunit Description for “AP1S2, MGC:1902, MRX59, SIGMA1B”: adaptor-re
- AP3: symbol qual_AP3; KEGG hsa:10239; KEGG hsa:10947; KEGG hsa:1176; KEGG hsa:26985; KEGG hsa:8120; KEGG hsa:8546; KEGG hsa:8943; GeneID 10239. Original Kegg Entry Description for “AP3S2, AP3S3, FLJ35955, sigma3b”: adaptor-related protein complex 3, sigma 2 subunit Description for “AP3M2, AP47B, CLA20, P47B”: adaptor-related protein complex 3, mu 2 subunit Description for “AP3S1, CLAPS3, Sigma3A”: adaptor-related protein complex 3, sigma 1 subunit Description for “AP3M1, MGC22164”: adaptor-related protein complex 3, mu 1 subunit Description for “AP3B2, DKFZp686D17136, NAPTB”: adaptor-related protein complex 3, beta 2 subunit Description for “AP3B1, ADTB3, ADTB3A, HPS, HPS2, PE”: adaptor-related protein complex 3, beta 1 subunit Descri
- SNARE interactions in vesicular transport: symbol qual_SNARE_interactions_in_vesicular_transport; KEGG hsa04130. Original Kegg Entry SNARE interactions in vesicular transport - Homo sapiens (human)
- GGA: symbol qual_GGA; KEGG hsa:23062; KEGG hsa:23163; KEGG hsa:26088; GeneID 23062; GeneID 23163; GeneID 26088; OMIM:606005; OMIM:606006. Original Kegg Entry Description for “GGA2, FLJ20966, KIAA1080, VEAR”: golgi-associated, gamma adaptin ear containing, ARF binding protein 2 Description for “GGA3, KIAA0154”: golgi-associated, gamma adaptin ear containing, ARF binding protein 3 Description for “GGA1”: golgi-associated, gamma adaptin ear containing, ARF binding protein 1
- ACP5: symbol qual_ACP5; KEGG hsa:54; GeneID 54; OMIM:171640; Ensembl ENSG00000102575; UniProt P13686 ACP5; hgnc HGNC:124; EC 3.1.3.2. Original Kegg Entry Description for “ACP5, MGC117378, SPENCDI, TRAP”: acid phosphatase 5, tartrate resistant (EC:3.1.3.2)
- AP4: symbol qual_AP4; KEGG hsa:10717; KEGG hsa:11154; KEGG hsa:23431; KEGG hsa:9179; GeneID 10717; GeneID 11154; GeneID 23431; GeneID 9179. Original Kegg Entry Description for “AP4B1, BETA-4, CPSQ5”: adaptor-related protein complex 4, beta 1 subunit Description for “AP4S1, AP47B, CLA20, CLAPS4, CPSQ6, FLJ32366”: adaptor-related protein complex 4, sigma 1 subunit Description for “AP4E1, CPSQ4, DKFZp686L12167”: adaptor-related protein complex 4, epsilon 1 subunit Description for “AP4M1, CPSQ3, MU-4, MU-ARP2”: adaptor-related protein complex 4, mu 1 subunit
- Other glycan degradation: symbol qual_Other_glycan_degradation; KEGG hsa00511. Original Kegg Entry Other glycan degradation - Homo sapiens (human)
- HYAL1: symbol qual_HYAL1; KEGG hsa:3373; GeneID 3373; OMIM:607071; Ensembl ENSG00000114378; UniProt Q12794 HYAL1; UniProt B3KUI5; hgnc HGNC:5320; EC 3.2.1.35. Original Kegg Entry Description for “HYAL1, HYAL-1, LUCA1, MGC45987, NAT6”: hyaluronoglucosaminidase 1
- SUMF1: symbol qual_SUMF1; KEGG hsa:285362; GeneID 285362; OMIM:607939; Ensembl ENSG00000144455; UniProt Q8NBK3 SUMF1; UniProt B4DXK5 SUMF1; UniProt E9PGL0 SUMF1; UniProt Q0VAC6 SUMF1. Original Kegg Entry Description for “SUMF1, AAPA3037, FGE, MGC131853, MGC150436”: sulfatase modifying factor 1 (EC:1.13.-.-)
- MCOLN1: symbol qual_MCOLN1; KEGG hsa:57192; GeneID 57192; OMIM:605248; Ensembl ENSG00000090674; UniProt Q9GZU1 MCOLN1; hgnc HGNC:13356. Original Kegg Entry Description for “MCOLN1, MG-2, ML4, MLIV, MST080, TRP-ML1, TRPM-L1, TRPML1”: mucolipin 1
- D-Mannose 6-phosphate: symbol qual_DMannose_6phosphate; KEGG C00275; CHEBI:17369. Original Kegg Entry D-Mannose 6-phosphate Formula: C6H13O9P

Logical rules
- ARS: 
   inputs: SUMF1 (activates)
- GALNS: 
   inputs: SUMF1 (activates)
- GNS: 
   inputs: SUMF1 (activates)
- IDS: 
   inputs: SUMF1 (activates)
- SGSH: 
   inputs: SUMF1 (activates)